Phenylpyruvic Acids
Homo sapiens, Comparative Toxicogenomics Database, MeSH D010667

Phenylpyruvic Acids results in decreased expression of protein:
- CTBP2, CTNNB1 (PMID 28414304)
